Pathway figure: Host DNA damage response pathways
Paper: Human Papillomavirus and the DNA Damage Response: Exploiting Host Repair Pathways for Viral Replication. Chelsey C. Spriggs, et al. Viruses. 2017 Aug;9(8):232. PMC5580489, F3
Candidate Homo sapiens genes, from OCR of the figure and alias matching: H2AX, MRE11, RAD50, TOPBP1, ATR, ATM, ATRIP, BRCA1, FANCD2, FANCA, E2F1, BRCA2

Caption: Host DNA damage response pathways. The ataxia telangiectasia-mutated (ATM) and ATM and Rad3-related (ATR) pathways are activated in response to damaged DNA signals, leading to cell cycle checkpoint arrest, DNA repair or apoptosis. ATM is activated by DNA double-strand breaks and initiates downstream response pathways through the phosphorylation of effector proteins, including CHK2 and DNA repair proteins BRCA1 and pSMC1. In addition to the repair of double-strand breaks, ATM is involved in G1/S, intra-S and G2/M cell cycle checkpoint controls, in part through its phosphorylation of p53. ATR responds to replication stress in the form of bulky lesions and the presence of single-stranded DNA at stalled replication forks. It also signals through the activation of specific effector proteins, such as CHK1 and components of the Fanconi Anemia (FA) pathway. The ATM and ATR pathways facilitate DNA repair through the high-fidelity homologous recombination (HR) pathway. DNA double-strand breaks may also be repaired by the DNA-dependent protein kinase (DNA-PK), which coordinates repair through the non-homologous end joining (NHEJ) pathway.
